Pathway: gluconeogenesis
Organism: Lactococcus lactis subsp. lactis (strain IL1403) (Streptococcus lactis)

Class: Carbohydrate biosynthesis

Member: Fructose-1,6-bisphosphatase class 3, gene fbp (LL0257), UniProt Q9CIU9, EC 3.1.3.11
  beta-D-fructose 1,6-bisphosphate + H2O = beta-D-fructose 6-phosphate + phosphate [RHEA:11064]
  Cofactors: Mn(2+)
  Evidence for the pathway: by sequence model
Member: Glucose-6-phosphate isomerase, gene pgi (LL2168), UniProt P81181, EC 5.3.1.9
  alpha-D-glucose 6-phosphate = beta-D-fructose 6-phosphate [RHEA:11816]
  Location: Cytoplasm
  Function: Catalyzes the reversible isomerization of glucose-6-phosphate to fructose-6-phosphate.
  Evidence for the pathway: by sequence model
Member: Triosephosphate isomerase, gene tpiA (LL1134), UniProt P50918, EC 5.3.1.1
  D-glyceraldehyde 3-phosphate = dihydroxyacetone phosphate [RHEA:18585]
  Location: Cytoplasm
  Evidence for the pathway: by sequence model
